Reaction: 2-succinyl-5-enolpyruvyl-6-hydroxy-3-cyclohexene-1-carboxylate synthase
KEGG reaction R08165

[Equation]
Isochorismate + 2-Oxoglutarate <=> 2-Succinyl-5-enolpyruvyl-6-hydroxy-3-cyclohexene-1-carboxylate + CO2

[Compounds]
CO2 (C00011, CO2)
2-Oxoglutarate (C00026, C5H6O5)
Isochorismate (C00885, C10H10O6)
2-Succinyl-5-enolpyruvyl-6-hydroxy-3-cyclohexene-1-carboxylate (C16519, C14H16O9)

[Substrate-product pairs]
Isochorismate / 2-Succinyl-5-enolpyruvyl-6-hydroxy-3-cyclohexene-1-carboxylate (RC02186)

[Pathways]
Ubiquinone and other terpenoid-quinone biosynthesis (map00130)
Metabolic pathways (map01100)
Biosynthesis of secondary metabolites (map01110)
Biosynthesis of cofactors (map01240)

[Modules]
Menaquinone biosynthesis, chorismate (+ polyprenyl-PP) => menaquinol (M00116)
Phylloquinone biosynthesis, chorismate (+ phytyl-PP) => phylloquinol (M00932)

[Enzymes]
and (EC 2.2.1.9)

[Orthologs]
2-succinyl-5-enolpyruvyl-6-hydroxy-3-cyclohexene-1-carboxylate synthase (menD, K02551): E. coli menD
isochorismate synthase / 2-succinyl-5-enolpyruvyl-6-hydroxy-3-cyclohexene-1-carboxylate synthase / 2-succinyl-6-hydroxy-2,4-cyclohexadiene-1-carboxylate synthase / o-succinylbenzoate synthase (PHYLLO, K14759): Arabidopsis PHYLLO

[Cross-references]
RHEA: 25596
